Organism: Homo sapiens

Regulation collected from pathway and interaction resources:
- PCDH19 (Protocadherin-19) activates [this gene product] [SIGNOR; PMID 29360992]
- Signalling regulators without a cited paper, each activates [this gene product]: UBA1, UBE2A, UBE3A [Wang]

Intercellular roles and location: cell surface, extracellular, intracellular, ion channel, plasma membrane, receptor, transmembrane, transporter

Target: GABRA5
Identifier: P31644
Protein name: Gamma-aminobutyric acid receptor subunit alpha-5